Pathway figure: Detailed mechanism of GSK3B involvement in reduced protein synthesis
Paper: Analysis of the mechanism of skeletal muscle atrophy from the pathway of decreased protein synthesis. Peng Chen, et al. Front Physiol. 2025;16(NA). PMC12061715, F2
Automatic matches of the figure's words to Homo sapiens gene names (unchecked): CAPN1, IRS1, IGF1, NFATC3, RICTOR, CTNNB1

Caption: Detailed mechanism of GSK3β involvement in reduced protein synthesis. GSK-3β is activated during glucocorticoid overflow and muscle disuse, enhancing phosphorylation of EIF2B, Rictor and β-catenin, and also directly phosphorylates the Thr 58 site of cmy-c, leading to inhibition of the protein translation process; calpain-1(CAPN1), matrix metalloproteinase-2 (MMP2) and PP1 dephosphorylated the GSK3β, leading to GSK-3β activation, causing serine dephosphorylation of insulin-like growth factor 1 receptor and IRS-1 and inhibition of the IGF-1/PI3K/Akt/mTORC1 signaling pathway, which reduces protein synthesis; and inhibition of nuclear factor of activated T-cells c3(NFATc3), which inhibits myocyte differentiation and myogenesis
